Pathway figure: Studies on hydrogenase
Paper: Studies on hydrogenase. Tatsuhiko YAGI, et al. Proc Jpn Acad Ser B Phys Biol Sci. 2013 Jan 11;89(1):16-33. PMC3611953, F6

Caption: The proposed mechanism of activation and catalysis by [NiFe]-hydrogenase. The activation/inactivation pathway and the proposed catalytic cycle are shown in the upper 2 rows and in the lower circuits, respectively. For Dg enzyme, the EPR signal and FTIR wave number are correlated to the structure (3 diatomic ligands to Fe, omitted for clarity) in each shaded box: e.g., the top left box illustrates that the unready enzyme has an EPR signal Ni-A, and the FTIR wave number of its CO ligand is 1947 cm−1. Ni-SI, Ni-SU and Ni-R are EPR silent (−). The blank circle between Ni and Fe indicates the vacant bridging site. Cys* is the Cys residue substituted with Sec residue in the [NiFeSe]-hydrogenase, and is Cys546 for DvM enzyme, Cys530 for Dg enzyme, or Sec493 for D. baculatum enzyme. The plain box at the top right shows the Ni-Fe center of DvM enzyme with sulfur species as a bridging ligand to Ni and Fe.) Ni(III)-S-Cys* of Ni-C1952 form is isoelectronic with Ni(II)-S+-Cys*, both of which contribute to the EPR signal of Ni-C1952.) The absence of the bridging ligand in Ni-SI form was confirmed by X-ray crystallography,) and the presence of the bridging hydride ligand in Ni-C form was suggested by structural) and spectroscopic) studies. The potentiometric titration of the enzyme suggested the one-electron Nernstian process between Ni-C and Ni-R forms.) The dotted boxes on the catalytic cycle show expected intermediates not detectable by EPR or FTIR. The bound H2 of the transient form is shown as the 6th ligand to Ni, but other forms such as H2 as the bridging ligand to Ni and Fe, or as the 6th ligand exclusive to Fe, may be possible. The midpoint potentials for individual steps are pH dependent, and those at pH 7.7 for Dg enzyme. The midpoint potentials for the DvM enzyme forms in the catalytic circuit are similar to those for the Dg enzyme forms.)
